Organism: Homo sapiens
Source: Exocarta, tissue

Members (59):
ACTN1, ACTN4, ACTR1A, AHNAK, ANXA1, ANXA2, ANXA2P2, ASMT, CEMIP, CLTCL1, CLU, COL17A1, DHX9, DYNC1H1, EEF1B2, EIF2A, EIF4A1, EIF4A2, FLNA, FLNB, FLNC, GAPDH, GART, HNRNPL, HSP90AA1, HSP90AB1, HSP90B1, HSPA1A, KCNH1, KPNB1, LGALS3BP, MVP, NPM1, PA2G4, PDCD6IP, PGK1, PGRMC1, PKLR, PKM, PLEC, PSMA3, PSMA5, PSMC5, PSMD11, PSMD12, PSMD13, RBMX, RPL5, RPS3, RPS5
RUVBL2, S100A11, S100A8, TMX1, TSG101, TUBB, TUBB4B, TUBB6, UBA1

Category: Cholangiocarcinoma cells